Ligand: BRL44408
Type: synthetic organic

Targets:
- α2A-adrenoceptor [ADRA2A] (antagonist, selective; pKi 7.2-8.2; human; PMID 7996470, 2573535, 35224877)
- α2B-adrenoceptor [ADRA2B] (antagonist; pKi 5.4-6.2; human; PMID 7996470, 35224877)
- α2C-adrenoceptor [ADRA2C] (antagonist; pKi 6.2-6.8; human; PMID 7996470, 35224877)